YTHDC1 (YTH N6-methyladenosine RNA binding protein C1)
Homo sapiens, PhosphoSitePlus regulatory sites

Protein type: RNA splicing; RNA-binding
UniProt: Q96MU7

Modified sites with a known effect (1):
- T148 phosphorylation: ERRAKSPtPDGSERI | process: carcinogenesis, inhibited; cell growth, inhibited | PMID 38262246
